S-octanoyl-L-cysteinyl-[PqsC protein] + (2-aminobenzoyl)acetate + H(+) = L-cysteinyl-[PqsC protein] + 1-(2-aminophenyl)decane-1,3-dione + CO2
Rhea reaction RHEA:50404

Left side:
- S-octanoyl-L-cysteinyl-[PqsC protein]: GENERIC:12662; reactive part S-octanoyl-L-cysteine residue (CHEBI:133029)
- (2-aminobenzoyl)acetate [2-aminobenzoylacetate]: CHEBI:131446; formula C9H8NO3, charge -1; SMILES Nc1ccccc1C(=O)CC(=O)[O-]
- H(+) [hydron]: CHEBI:15378; formula H, charge 1; SMILES [H+]
Right side:
- L-cysteinyl-[PqsC protein]: GENERIC:12661; reactive part L-cysteine residue (CHEBI:29950)
- 1-(2-aminophenyl)decane-1,3-dione: CHEBI:133039; formula C16H23NO2, charge 0; SMILES CCCCCCCC(=O)CC(=O)c1ccccc1N
- CO2 [carbon dioxide]: CHEBI:16526; formula CO2, charge 0; SMILES O=C=O
Reaction SMILES (left to right): *N[C@@H](CSC(=O)CCCCCCC)C(*)=O.NC1=CC=CC=C1C(=O)CC(=O)[O-].[H+]>>*N[C@@H](CS)C(*)=O.CCCCCCCC(=O)CC(=O)C1=CC=CC=C1N.O=C=O
Status: approved, chemically balanced.
Cross-references: MetaCyc RXN-17707; KEGG R11589
Comment: RHEA:50404 part of RHEA:50396

Literature: PMID:26811339, PMID:24239007
